Biosynthesis of Bipentaromycin H, Bipentaromycin I, Bipentaromycin C, A35566-C and 13 more in Streptomyces sp. NRRL F-6131

Organism: Streptomyces sp. NRRL F-6131 (NCBI taxon 1463874)
Biosynthetic class: PKS, Type II aromatic (ketide length 12)
Locus: GCA_000719695.1, positions 1-2. Evidence linking the locus to the compound: Heterologous expression [doi:10.1038/s41467-021-21275-4, doi:10.1021/jacsau.2c00594]; Knock-out studies [doi:10.1021/jacsau.2c00594]
Annotation: completeness complete, quality high, entry retired (Invalid locus information GCA_000719695.1).

Compounds
Bipentaromycin H: C46H30O13, 790.1686 Da; class Aromatic polyketide; SMILES [H][C@@]([C@](C1=O)([H])[C@H](OC(C(CC)C)=O)C2=C1C3=C(C(O)=C2)C(C4=C(C=C(C=C[C@]56[H])C5=C4O)C3=O)=O)(C=C7)C(C7=C8)=C(O)C9=C8C(C(C(C([C@](C)6[C@@H]%10O)=O)=C%10C=C%11O)=C%11C9=O)=O; structure evidence: NMR [doi:10.1021/jacsau.2c00594]; Mass spectrometry [doi:10.1021/jacsau.2c00594]
Bipentaromycin I: C46H32O15, 824.1741 Da; class Aromatic polyketide; SMILES [H][C@@]([C@](C1=O)([H])[C@H](OC(C(C)C)=O)C2=C1C(O)=C(C(O)=C2)C(C3=C(C(OC)=O)C=C(C=C[C@]45[H])C4=C3O)=O)(C=C6)C(C6=C7)=C(O)C8=C7C(C(C(C([C@](C)5[C@@H]9O)=O)=C9C=C%10O)=C%10C8=O)=O; structure evidence: NMR [doi:10.1021/jacsau.2c00594]; Mass spectrometry [doi:10.1021/jacsau.2c00594]
Bipentaromycin C: C43H26O13, 750.1373 Da; class Aromatic polyketide; SMILES [H][C@@]([C@](C1=O)([H])[C@H](OC(C)=O)C2=C1C3=C(C(O)=C2)C(C4=C(C=C(C=C[C@]56[H])C5=C4O)C3=O)=O)(C=C7)C(C7=C8)=C(O)C9=C8[C@@H](O)C(C(C([C@](C)6[C@@H]%10O)=O)=C%10C=C%11O)=C%11C9=O; bioactivity: antibacterial at 4.0 µg/mL, antifungal; structure evidence: NMR [doi:10.1021/jacsau.2c00594]; Mass spectrometry [doi:10.1021/jacsau.2c00594]
A35566-C: C23H20O9, 440.1107 Da; class Aromatic polyketide; SMILES OC1=CC(O)=CC(C2=O)=C1C(C3=C2C=C(CC4(O)CC5(O4)CC(CC(C)=O)O)C5=C3O)=O; structure evidence: NMR [doi:10.1021/jacsau.2c00594]; Mass spectrometry [doi:10.1021/jacsau.2c00594]
21-dehydroxy TW95b: C24H16O9, 448.0794 Da; class Aromatic polyketide; SMILES O=C(C=C(O)C1=O)C2=C1C=C(CC3=CC(O)=CC(O3)=O)C(C(C4=C(O)C=CC=C4C)=O)=C2O; structure evidence: NMR [doi:10.1021/jacsau.2c00594]; Mass spectrometry [doi:10.1021/jacsau.2c00594]
pyraxanthone A: C24H20O9, 452.1107 Da; class Aromatic polyketide; SMILES OC1=C2C3=C(C(C4=C(O)CC(O)CC4(C)O3)=O)C(CC5=CC(O)=CC(O5)=O)=CC2=CC(O)=C1; structure evidence: NMR [doi:10.1021/jacsau.2c00594]; Mass spectrometry [doi:10.1021/jacsau.2c00594]
Bipentaromycin D: C43H24O13, 748.1217 Da; class Aromatic polyketide; SMILES [H][C@@]([C@](C1=O)([H])[C@H](OC(C)=O)C2=C1C3=C(C(O)=C2)C(C4=C(C=C(C=C[C@]56[H])C5=C4O)C3=O)=O)(C=C7)C(C7=C8)=C(O)C9=C8C(C(C(C([C@](C)6[C@@H]%10O)=O)=C%10C=C%11O)=C%11C9=O)=O; bioactivity: antibacterial at 4.0 µg/mL, antifungal; structure evidence: NMR [doi:10.1021/jacsau.2c00594]; Mass spectrometry [doi:10.1021/jacsau.2c00594]
A35566-D: C23H22O9, 442.1264 Da; class Aromatic polyketide; SMILES OC1=CC(O)=CC(C2=O)=C1C(C3=C2C=C(CC4(O)CC5(O4)CC(CC(O)C)O)C5=C3O)=O; bioactivity: antifungal; structure evidence: NMR [doi:10.1021/jacsau.2c00594]; Mass spectrometry [doi:10.1021/jacsau.2c00594]
A35566-A: C23H18O8, 422.1002 Da; class Aromatic polyketide; SMILES OC1=CC(O)=CC(C2=O)=C1C(C3=C2C=C(C=C(O)C=C4CC(CC(C)=O)O)C4=C3O)=O; structure evidence: NMR [doi:10.1021/jacsau.2c00594]; Mass spectrometry [doi:10.1021/jacsau.2c00594]
TW95b: C24H16O10, 464.0743 Da; class Aromatic polyketide; SMILES O=C(C=C(O)C1=O)C2=C1C=C(CC3=CC(O)=CC(O3)=O)C(C(C4=C(O)C=C(O)C=C4C)=O)=C2O; structure evidence: NMR [doi:10.1021/jacsau.2c00594]; Mass spectrometry [doi:10.1021/jacsau.2c00594]
Bipentaromycin F: C45H28O13, 776.1530 Da; class Aromatic polyketide; SMILES [H][C@@]([C@](C1=O)([H])[C@H](OC(C(C)C)=O)C2=C1C3=C(C(O)=C2)C(C4=C(C=C(C=C[C@]56[H])C5=C4O)C3=O)=O)(C=C7)C(C7=C8)=C(O)C9=C8C(C(C(C([C@](C)6[C@@H]%10O)=O)=C%10C=C%11O)=C%11C9=O)=O; bioactivity: antibacterial at 4.0 µg/mL; structure evidence: NMR [doi:10.1021/jacsau.2c00594]; Mass spectrometry [doi:10.1021/jacsau.2c00594]
Bipentaromycin B: C41H22O12, 706.1111 Da; class Aromatic polyketide; SMILES [H][C@@]([C@](C1=O)([H])[C@H](O)C2=C1C3=C(C(O)=C2)C(C4=C(C=C(C=C[C@]56[H])C5=C4O)C3=O)=O)(C=C7)C(C7=C8)=C(O)C9=C8C(C(C(C([C@](C)6[C@@H]%10O)=O)=C%10C=C%11O)=C%11C9=O)=O; structure evidence: NMR [doi:10.1021/jacsau.2c00594]; Mass spectrometry [doi:10.1021/jacsau.2c00594]
Bipentaromycin E: C45H30O13, 778.1686 Da; class Aromatic polyketide; SMILES [H][C@@]([C@](C1=O)([H])[C@H](OC(C(C)C)=O)C2=C1C3=C(C(O)=C2)C(C4=C(C=C(C=C[C@]56[H])C5=C4O)C3=O)=O)(C=C7)C(C7=C8)=C(O)C9=C8[C@@H](O)C(C(C([C@](C)6[C@@H]%10O)=O)=C%10C=C%11O)=C%11C9=O; bioactivity: antibacterial at 4.0 µg/mL; structure evidence: NMR [doi:10.1021/jacsau.2c00594]; Mass spectrometry [doi:10.1021/jacsau.2c00594]
Bipentaromycin G: C46H32O13, 792.1843 Da; class Aromatic polyketide; SMILES [H][C@@]([C@](C1=O)([H])[C@H](OC(C(CC)C)=O)C2=C1C3=C(C(O)=C2)C(C4=C(C=C(C=C[C@]56[H])C5=C4O)C3=O)=O)(C=C7)C(C7=C8)=C(O)C9=C8[C@@H](O)C(C(C([C@](C)6[C@@H]%10O)=O)=C%10C=C%11O)=C%11C9=O; structure evidence: NMR [doi:10.1021/jacsau.2c00594]; Mass spectrometry [doi:10.1021/jacsau.2c00594]
A35566-B: C23H20O8, 424.1158 Da; class Aromatic polyketide; SMILES OC1=CC(O)=CC(C2=O)=C1C(C3=C2C=C(C=C(O)C=C4CC(CC(O)C)O)C4=C3O)=O; structure evidence: NMR [doi:10.1021/jacsau.2c00594]; Mass spectrometry [doi:10.1021/jacsau.2c00594]
Bipentaromycin A: C41H24O12, 708.1268 Da; class Aromatic polyketide; SMILES [H][C@@]([C@](C1=O)([H])[C@H](O)C2=C1C3=C(C(O)=C2)C(C4=C(C=C(C=C[C@]56[H])C5=C4O)C3=O)=O)(C=C7)C(C7=C8)=C(O)C9=C8[C@@H](O)C(C(C([C@](C)6[C@@H]%10O)=O)=C%10C=C%11O)=C%11C9=O; structure evidence: NMR [doi:10.1021/jacsau.2c00594]; Mass spectrometry [doi:10.1021/jacsau.2c00594]
JX111b: C23H14O7, 402.0740 Da; class Aromatic polyketide; SMILES OC1=CC(O)=CC2=C1C(C3=C(C=C(C(C(O)=CC(C)=C4)=C4C=C5O)C5=C3O)C2=O)=O; bioactivity: antifungal; structure evidence: NMR [doi:10.1021/jacsau.2c00594]; Mass spectrometry [doi:10.1021/jacsau.2c00594]

The genome assembly has been supressed by NCBI, please see https://www.ncbi.nlm.nih.gov/datasets/genome/GCA_000719695.1/

References: doi:10.1038/s41467-021-21275-4, doi:10.1021/jacsau.2c00594